A KEGG ortholog group

Pathways:
* Nucleocytoplasmic transport (map03013)
* Amyotrophic lateral sclerosis (map05014)

Diseases:
* Primary dystonia (H00831)

Functional classification:
* KEGG Orthology (KO) > Brite Hierarchies > Protein families: genetic information processing > Messenger RNA biogenesis
* Messenger RNA biogenesis > Eukaryotic type > mRNA surveillance and transport factors > Transport factors > Nuclear pore complex

This ortholog is nuclear pore complex protein Nup54.
KEGG ortholog K14308
Symbol: NUP54, NUP57

Genes in model organisms:
* Homo sapiens (human): NUP54
* Mus musculus (house mouse): Nup54
* Drosophila melanogaster (fruit fly): Nup54
* Caenorhabditis elegans (nematode): npp-1
* Saccharomyces cerevisiae (budding yeast): NUP57
* Arabidopsis thaliana (thale cress): AT1G24310
* Rattus norvegicus (rat): Nup54
* Danio rerio (zebrafish): nup54
* Oryza sativa japonica (Japanese rice): 4342961

Cross-references:
* GO: 0005487 0017056
* TC: 1.I.1.1

References:
* Guan T et al. Structural analysis of the p62 complex, an assembly of O-linked glycoproteins that localizes near the central gated channel of the nuclear pore complex. Mol Biol Cell 6:1591-603 (1995) PMID:8589458
* Hu T et al. Molecular and functional characterization of the p62 complex, an assembly of nuclear pore complex glycoproteins. J Cell Biol 134:589-601 (1996) PMID:8707840
